Pathway figure: Proposed signaling pathway involved in VEGF165 and flow/shear stress-induced dilations of retinal arterioles
Paper: VEGF Receptor-2–Linked PI3K/Calpain/SIRT1 Activation Mediates Retinal Arteriolar Dilations to VEGF and Shear Stress. Travis W. Hein, et al. Invest Ophthalmol Vis Sci. 2015 Aug;56(9):5381-5389. PMC4544352, F6
Candidate Homo sapiens genes, from OCR of the figure and alias matching: PIK3CA, PIK3R3, PIK3R4, NOS3, PIK3R5, NOS1, PIK3CB, KDR, PIK3CG, NOS2, PIK3R6, SIRT1, PIK3CD

Caption: The proposed signaling pathway involved in VEGF165 and flow/shear stress-induced dilations of retinal arterioles. Evidence from our studies provides support for ligand-dependent and ligand-independent activation of VEGFR2 in the endothelium mediating NO-dependent dilations of retinal arterioles in response to VEGF165 and increased flow/shear stress, respectively. The activation of endothelial VEGFR2 leads to stimulation of PI3K and downstream link to calpain proteases and subsequent SIRT1-dependent deacetylation of NOS for NO production and arteriolar dilation. Bradykinin also can elicit a calpain/SIRT1-dependent vasodilator response, whereas resveratrol activates SIRT1 downstream from calpain leading to NO-mediated vasodilation. Blockade of the proposed signaling pathways by their respective inhibitors is indicated with vertical lines in reference to the direction of the arrows. AB, antibody.
